# ArgR regulon

Organism: Bacillus subtilis subsp. subtilis str. 168
Source: RegPrecise 3
Regulator type: Transcription factor
Regulation mode: repressor (activator)
Size: 18 genes in 5 operons
Method: comparative genomics reconstruction; positions are relative to the first gene's start codon

Regulated operons:
Operon rocA-rocB-rocC
  Site: TTGCATTTTTATTCAT at -54 (score 5)
  rocA (BSU37780): Delta-1-pyrroline-5-carboxylate dehydrogenase (EC 1.5.1.12)
  rocB (BSU37770): Putative N-deacylase involved in arginine and ornithine utilization
  rocC (BSU37760): Arginine/ornithine permease
Operon artP-artQ-artM
  Sites: ATGAATAAATATTAAG at -205 (score 4.9); TTGCATAAAAATGAGA at -89 (score 4.1); ACGAATAAATATTCAA at -52 (score 4.5)
  artP (BSU23980): Arginine ABC transporter, substrate-binding protein
  artQ (BSU23970): Arginine ABC transporter, permease protein
  artM (BSU23960): Arginine ABC transporter, ATP-binding protein
Operon rocD-rocE-rocF
  Site: TTGCATTTATATAAAG at -64 (score 4.5)
  rocD (BSU40340): Ornithine aminotransferase (EC 2.6.1.13)
  rocE (BSU40330): Arginine/ornithine/gamma-aminobutyrate permease
  rocF (BSU40320): Arginase (EC 3.5.3.1)
Operon argG-argH
  Sites: ATGTATTTTTATTAAA at -68 (score 4.8); ATTTATTTTTATACAA at -48 (score 4.7)
  argG (BSU29450): Argininosuccinate synthase (EC 6.3.4.5)
  argH (BSU29440): Argininosuccinate lyase (EC 4.3.2.1)
Operon argC-argJ-argB-argD-carA-carB-argF
  Sites: ATTAATTTTTATTCAT at -63 (score 5.1); AGGCATAAAAATTCAT at -54 (score 4.5); ATTCATTTTTATAATT at -44 (score 4.5)
  argC (BSU11190): N-acetyl-gamma-glutamyl-phosphate reductase (EC 1.2.1.38)
  argJ (BSU11200): Glutamate N-acetyltransferase (EC 2.3.1.35) / N-acetylglutamate synthase (EC 2.3.1.1)
  argB (BSU11210): Acetylglutamate kinase (EC 2.7.2.8)
  argD (BSU11220): Acetylornithine aminotransferase (EC 2.6.1.11)
  carA (BSU11230): Carbamoyl-phosphate synthase small chain (EC 6.3.5.5)
  carB (BSU11240): Carbamoyl-phosphate synthase large chain (EC 6.3.5.5)
  argF (BSU11250): Ornithine carbamoyltransferase (EC 2.1.3.3)

Biological process: Arginine biosynthesis; Arginine degradation
Effector: Arginine
Regulator family: ArgR
Regulator locus tag: BSU24250
Regulog: ArgR - Bacillales
